Ornidazole
Rattus norvegicus, Comparative Toxicogenomics Database, MeSH D009950

Ornidazole results in decreased expression of mRNA:
- Plau (PMID 18998460)

Ornidazole results in decreased expression of protein:
- Plau (PMID 18998460)
